Malate dehydrogenase, mitochondrial (Aldose 1-epimerase, Solyc02g087800.2, UniProt K4BBT6)

Organism: not recorded
Copies in the complex: 2

Function:
Converts alpha-aldose to the beta-anomer.